Curated chemical-gene interactions, Comparative Toxicogenomics Database
Organism: Homo sapiens

The compound results in increased phosphorylation of protein:
- CREB1 (PMID 40819643)

The compound results in decreased expression of protein:
- CRP (PMID 27989594)

The compound results in increased expression of protein:
- SIRT1 (PMID 24769256)

The compound results in decreased acetylation of protein:
- TP53 (PMID 24769256)

Interactions in context:
- the compound inhibits the reaction [[Air Pollutants results in increased abundance of Particulate Matter] which results in decreased expression of CAT protein] (PMID 35795853)
- the compound affects the reaction [TGFB1 protein affects the reaction [SMAD3 protein mutant form affects the expression of CDKN1A protein]] (PMID 33290806)
- the compound inhibits the reaction [Ethanol results in increased expression of CRP protein] (PMID 27989594)
- SIRT1 protein affects the reaction [the compound results in decreased expression of CRP protein] (PMID 27989594)
- the compound inhibits the reaction [tert-Butylhydroperoxide results in increased expression of CUL3 mRNA] (PMID 38272317)
- the compound inhibits the reaction [tert-Butylhydroperoxide results in increased expression of CUL3 protein] (PMID 38272317)
- the compound inhibits the reaction [[Air Pollutants results in increased abundance of Particulate Matter] which results in increased expression of CXCL8 protein] (PMID 35795853)
- the compound inhibits the reaction [tert-Butylhydroperoxide results in decreased expression of HMOX1 protein] (PMID 38272317)
- the compound inhibits the reaction [Ethanol results in decreased expression of HNF1A protein] (PMID 27989594)
- the compound inhibits the reaction [[Air Pollutants results in increased abundance of Particulate Matter] which results in increased expression of IL1B protein] (PMID 35795853)
- the compound inhibits the reaction [[Air Pollutants results in increased abundance of Particulate Matter] which results in increased expression of IL6 protein] (PMID 35795853)
- the compound inhibits the reaction [[Air Pollutants results in increased abundance of Particulate Matter] which results in increased phosphorylation of MAPK1 protein] (PMID 35795853)
- the compound inhibits the reaction [[Air Pollutants results in increased abundance of Particulate Matter] which results in increased phosphorylation of MAPK3 protein] (PMID 35795853)
- the compound inhibits the reaction [tert-Butylhydroperoxide results in decreased expression of MSRA protein] (PMID 38272317)
- the compound inhibits the reaction [tert-Butylhydroperoxide results in decreased expression of MSRB2 protein] (PMID 38272317)
- the compound inhibits the reaction [[Air Pollutants results in increased abundance of Particulate Matter] which results in increased expression of MYD88 protein] (PMID 35795853)
- the compound inhibits the reaction [tert-Butylhydroperoxide results in decreased expression of NFE2L2 mRNA] (PMID 38272317)
- the compound inhibits the reaction [tert-Butylhydroperoxide results in decreased expression of NFE2L2 protein] (PMID 38272317)
- the compound inhibits the reaction [[Air Pollutants results in increased abundance of Particulate Matter] which results in increased expression of NLRP3 protein] (PMID 35795853)
- NONO protein promotes the reaction [the compound inhibits the reaction [tert-Butylhydroperoxide results in decreased expression of NQO1 mRNA]] (PMID 38272317)
- NONO protein promotes the reaction [the compound inhibits the reaction [tert-Butylhydroperoxide results in decreased expression of NQO1 protein]] (PMID 38272317)
- the compound inhibits the reaction [tert-Butylhydroperoxide results in decreased expression of NONO mRNA] (PMID 38272317)
- the compound inhibits the reaction [tert-Butylhydroperoxide results in decreased expression of NONO protein] (PMID 38272317)
- the compound inhibits the reaction [tert-Butylhydroperoxide results in decreased expression of NQO1 mRNA] (PMID 38272317)
- the compound inhibits the reaction [tert-Butylhydroperoxide results in decreased expression of NQO1 protein] (PMID 38272317)
- the compound inhibits the reaction [Ethanol results in decreased expression of SIRT1 protein] (PMID 27989594)
- the compound inhibits the reaction [[Air Pollutants results in increased abundance of Particulate Matter] which results in increased expression of TGFB1 protein] (PMID 35795853)
- the compound inhibits the reaction [[Air Pollutants results in increased abundance of Particulate Matter] which results in increased expression of TLR4 protein] (PMID 35795853)
- the compound inhibits the reaction [[Air Pollutants results in increased abundance of Particulate Matter] which results in increased expression of TNF protein] (PMID 35795853)
- the compound inhibits the reaction [[Air Pollutants results in increased abundance of Particulate Matter] which results in increased expression of TRAF6 protein] (PMID 35795853)

Effects on cell and tissue processes:
- the compound affects the reaction [[TGFB1 protein co-treated with SMAD3 protein modified form] affects apoptotic process], in Hep G2 Cells (PMID 33290806)
- the compound affects the reaction [[TGFB1 protein co-treated with SMAD3 protein mutant form] affects apoptotic process], in Hep G2 Cells (PMID 33290806)
- the compound inhibits the reaction [Ethanol results in decreased cell population proliferation], in Hep G2 Cells (PMID 24769256, 27989594)
- the compound inhibits the reaction [tert-Butylhydroperoxide results in decreased cellular metabolic process], in Endothelial Cells, Cell Line, Transformed (PMID 38272317)
- the compound inhibits the reaction [TGFB1 protein results in increased cellular metabolic process], in Hep G2 Cells (PMID 33290806)
- the compound inhibits the reaction [[[Air Pollutants results in increased abundance of Particulate Matter] which affects glutathione metabolic process] which results in decreased abundance of Glutathione], in Bronchi, Epithelial Cells, Cell Line (PMID 35795853)
- 6-chloro-2,3,4,9-tetrahydro-1H-carbazole-1-carboxamide inhibits the reaction [the compound inhibits the reaction [Ethanol results in increased lipid biosynthetic process]], in Hep G2 Cells (PMID 27989594)
- the compound inhibits the reaction [Ethanol results in increased lipid biosynthetic process], in Hep G2 Cells (PMID 27989594)
- MSRA protein affects the reaction [the compound inhibits the reaction [[tert-Butylhydroperoxide affects reactive oxygen species metabolic process] which results in increased abundance of Reactive Oxygen Species]], in Endothelial Cells, Cell Line, Transformed (PMID 38272317)
- the compound inhibits the reaction [[[Air Pollutants results in increased abundance of Particulate Matter] which results in increased reactive oxygen species metabolic process] which results in increased abundance of Reactive Oxygen Species], in Bronchi, Epithelial Cells, Cell Line (PMID 35795853)
- the compound inhibits the reaction [[tert-Butylhydroperoxide affects reactive oxygen species metabolic process] which results in increased abundance of Reactive Oxygen Species], in Endothelial Cells, Cell Line, Transformed (PMID 38272317)
- the compound inhibits the reaction [tert-Butylhydroperoxide results in decreased superoxide dismutase activity], in Endothelial Cells, Cell Line, Transformed (PMID 38272317)
- the compound affects the reaction [SMAD3 protein mutant form affects the reaction [TGFB1 protein results in increased wound healing, spreading of cells]], in Hep G2 Cells (PMID 33290806)
- the compound inhibits the reaction [TGFB1 protein results in increased wound healing, spreading of cells], in Hep G2 Cells (PMID 33290806)

Compound: salvianolic acid B (MeSH C076944)
